ArgR regulon
Bacteroides pectinophilus ATCC 43243, RegPrecise 3

Biological process: Arginine biosynthesis
Effector: Arginine
Regulator family: ArgR
Regulog: ArgR - Clostridia-3
Regulator type: Transcription factor
Regulation mode: repressor (activator)
Size: 8 genes in 3 operons
Method: comparative genomics reconstruction; positions are relative to the first gene's start codon

Regulated operons:
- carA-carB. Site: ATGTATTTTTATGCAT at -64 (score 5.3). Genes: carA (BACPEC_01099): Carbamoyl-phosphate synthase small chain (EC 6.3.5.5); carB (BACPEC_01098): Carbamoyl-phosphate synthase large chain (EC 6.3.5.5).
- argG. Site: TTTTATATTTATTCAT at -115 (score 5.1). Genes: argG (BACPEC_00819): Argininosuccinate synthase (EC 6.3.4.5).
- argC-argJ-argB-argD-COG2182. Site: ATGAATAAATATAAAA at 0 (score 5.1). Genes: argC (BACPEC_00818): N-acetyl-gamma-glutamyl-phosphate reductase (EC 1.2.1.38); argJ (BACPEC_00817): Glutamate N-acetyltransferase (EC 2.3.1.35) / N-acetylglutamate synthase (EC 2.3.1.1); argB (BACPEC_00816): Acetylglutamate kinase (EC 2.7.2.8); argD (BACPEC_00815): Acetylornithine aminotransferase (EC 2.6.1.11); COG2182 (BACPEC_00814): Periplasmic binding protein-like II.
